EC 2.4.1.13: sucrose synthase (BRENDA) (part 9 of 11)

Molecular weight:
- amino acid composition; Vigna radiata var. radiata, Zea mays [Delmer 1972, Su 1978, Echt 1985]
- 100000 Da (4 * 100000, SDS-PAGE); Oryza sativa [Nomura 1973]
- 110000 Da (4 * 110000, SDS-PAGE); Musa acuminata [Yang 1980]
- 269000 Da (gel filtration); Triticum aestivum [Verma 2018]
- 320000 Da (SuSyI and SuSyII, gel filtration); Beta vulgaris [Klotz 2003]
- 320000 gel filtration; Daucus carota [Sebkova 1995]
- 336000-375000 Da (recombinant wild-type and mutant enzymes, gel filtration); Oryza sativa [Huang 2016]
- 341000 Da (recombinant enzyme, gel filtration); Thermosynechococcus vestitus [Figueroa 2013]
- 35000 Da (x * 35000 + x * 70000, SDS-PAGE); Ipomoea nil [Hisajima 1981]
- 350000 Da (gel filtration, recombinant enzyme); Vigna radiata [Nakai 1997]
- 353000 Da (gel filtration); Vicia faba [Ross 1992]
- 360000 Da (analytical ultracentrifugation in the presence of Mg2+); Zea mays [Su 1978]
- 360000 Da (gel filtration); Prunus persica [Moriguchi 1988]
- 360000 Da (gel filtration, SS I and SS II); Pyrus pyrifolia [Tanase 2000]
- 360000 Da (gel filtration, form SS-II); Anabaena sp. [Porchia 1999]
- 360000 Da (recombinant His-tagged enzyme, gel filtration); Nitrosomonas europaea [Wu 2015]
- 362000 Da (gel filtration); Oryza sativa [Elling 1993]
- 367000 Da (gel filtration); Acidithiobacillus caldus [Schmoelzer 2017, Trobo-Maseda 2020]
- 370000 Da (germ, gel filtration); Triticum aestivum [Larsen 1986]
- 375000 Da (low speed sedimentation equilibrium centrifugation); Vigna radiata var. radiata [Delmer 1972]
- 380000 Da; Saccharum officinarum [Schafer 2005]
- 380000 Da (SDS-PAGE); Glycine max [Morell 1985]
- 380000 Da (leaf, gel filtration); Triticum aestivum [Larsen 1986]
- 394000 Da (gel filtration); Solanum tuberosum [Römer 2004]
- 405000 Da (gel filtration); Vigna radiata var. radiata [Delmer 1972]
- 410000 Da (SDS-PAGE); Oryza sativa [Nomura 1973]
- 410000 Da (gel filtration); Pisum sativum [Sung 1977]
- 412000 Da (gel filtration); Glycine max [Morell 1985]
- 420000 Da (gel filtration); Ipomoea nil, Musa acuminata [Hisajima 1981, Yang 1980]
- 440000 Da; Oryza sativa [Yen 1994]
- 440000 Da (gel filtration); Oryza sativa [Nomura 1973]
- 440000 Da (gel filtration, all 4 isozymes); Oryza sativa [Huang 1998]
- 540000 Da (gel filtration); Cucumis sativus [Gross 1982]
- 540000 gel filtration; Ipomoea batatas [Murata 1971]
- 70000 Da (x * 35000 + x * 70000, SDS-PAGE); Ipomoea nil [Hisajima 1981]
- 82000 Da (calculated from sequence, enzyme form CaSUS2); Coffea arabica [Geromel 2006]
- 84000 Da (2 * 84000 + 2 * 86000, SuSyI, SDS-PAGE); Beta vulgaris [Klotz 2003]
- 86000 Da (2 * 84000 + 2 * 86000, SuSyI, SDS-PAGE); Beta vulgaris [Klotz 2003]
- 86000 Da (4 * 86000, SuSyII, SDS-PAGE); Beta vulgaris [Klotz 2003]
- 87000 Da (4 * 87000, SDS-PAGE); Prunus persica [Moriguchi 1988]
- 87000 Da (x * 87000, SDS-PAGE); Zea mays [Echt 1985]
- 88000 Da (4 * 88000, SDS-PAGE, depending on the ionic species and ionic strength of the solution, the enzyme can aquire catalytically active, tetrameric, octameric and other higher aggregated forms of which the tetramer is the predominant form); Zea mays [Su 1978]
- 88000 Da (x * 88000, SDS-PAGE); Nicotiana tabacum [Persia 2008]
- 89000 Da (x * 89000, about, sequence calculation); Cucumis sativus [Wang 2014]
- 90000 Da (4 * 90000, SDS-PAGE); Glycine max [Morell 1985, Thummler 1987]
- 90000 Da (x * 90000, SDS-PAGE); Gossypium hirsutum [Brill 2011]
- 90300 Da (4 * 90300, SDS-PAGE); Solanum tuberosum [Römer 2004]
- 92000 Da (4 * 92000, SDS-PAGE); Oryza sativa [Elling 1993]
- 92200 Da (x * 92200, calculated); Hordeum vulgare [Barrero-Sicilia 2011]
- 92300 Da (x * 92300, calculated); Hordeum vulgare [Barrero-Sicilia 2011]
- 92500 Da (calculated from sequence, enzyme form CaSUS1); Coffea arabica [Geromel 2006]
- 92600 Da (4 * 92600, SDS-PAGE); Vicia faba [Ross 1992]
- 94000 Da (4 * 94000, SDS-PAGE); Vigna radiata var. radiata [Delmer 1972]
- 94000 Da (4 * 94000, SuSyA, SuSyB or SuSyC, SDS-PAGE); Saccharum officinarum [Schafer 2005]
- 95000 Da (4 * 95000, recombinant His-tagged enzyme, SDS-PAGE, each monomer contains four domains, i.e. SSN-1, SSN-2, GT-B(A), and GT-B(D), structure overview and comparisons); Nitrosomonas europaea [Wu 2015]
- 95000 Da (4 * 95000, recombinant enzyme, SDS-PAGE); Thermosynechococcus vestitus [Figueroa 2013]
- 98700 Da (x * 98700, calculated); Hordeum vulgare [Barrero-Sicilia 2011]

pH optimum:
- pI: 5.4,isozyme SS2; Vicia faba [Ross 1992]
- pI: 5.8, isozyme SS1; Zea mays [Echt 1985]
- pI: 6.16; Oryza sativa [Elling 1993]
- 5; Nitrosomonas europaea [Diricks 2015]
- 5 (assay at); Arabidopsis thaliana [Nguyen 2016]
- 5.5; Acidithiobacillus caldus, Glycyrrhiza uralensis [Diricks 2015, Zhang 2019]
- 5.5 (assay at); Cucumis melo [Wen 2010]
- 6; Denitrovibrio acetiphilus [Diricks 2015]
- 6 (cleavage of sucrose, SuSyI); Beta vulgaris [Klotz 2003]
- 6 (sucrose cleavage); Oryza sativa, Zea mays, Glycine max, Cucumis sativus [Nomura 1973, Su 1978, Morell 1985, Gross 1982]
- 6-6.5 (sucrose cleavage); Beta vulgaris [Avigad 1966]
- 6.4 (sucrose cleavage); Vicia faba, Oryza sativa [Ross 1992, Huang 2016]
- 6.5 (sucrose cleavage); Triticum aestivum, Ipomoea nil, Zea mays [Anand 1986, Hisajima 1981, Tsai 1974]
- 6.5 (synthesis of sucrose, SuSyII); Beta vulgaris [Klotz 2003]
- 6.5-7 (in 0.2 M HEPES-NaOH, varies with buffer); Oryza sativa [Elling 1995]
- 6.6 (calculated from sequence, enzyme form CaSUS2); Coffea arabica [Geromel 2006]
- 7; Melioribacter roseus, Micractinium conductrix [Diricks 2015, Chen 2023]
- 7 (recombinant isoforms SUS1 and SUS3); Arabidopsis thaliana [Baroja-Fernandez 2012]
- 7 (sucrose cleavage); Prunus persica [Moriguchi 1988]
- 7 (sucrose cleavage with CDP, GDP, TDP, and UDP); Thermosynechococcus vestitus [Figueroa 2013]
- 7 (sucrose synthesis); Beta vulgaris [Avigad 1966]
- 7 (synthesis of sucrose, SuSyII); Beta vulgaris [Klotz 2003]
- 7-9.5 (broad, sucrose synthesis); Oryza sativa [Nomura 1973]
- 7.4 (assay at); Betula pendula [Galibina 2015]
- 7.5 (assay at); Oryza sativa, Cajanus cajan, Pisum sativum, Cucumis sativus, Populus simonii x Populus nigra [Hirose 2008, Kumutha 2008, Nikitin 2010, Wang 2014, Wei 2015]
- 7.5 (sucrose synthesis); Oryza sativa [Huang 2016]
- 7.5 (sucrose synthesis, isozyme SS2); Cucumis sativus [Gross 1982]
- 7.5 (synthesis of sucrose, SuSyI); Beta vulgaris [Klotz 2003]
- 7.6 (cleavage of sucrose); Solanum tuberosum [Römer 2004]
- 8 (assay at); Cicer arietinum, Nitrosomonas europaea [Kumar 2009, Wu 2015]
- 8 (sucrose cleavage with ADP); Thermosynechococcus vestitus [Figueroa 2013]
- 8 (sucrose synthesis); Populus tremuloides, Zea mays [Graham 1978, Tsai 1974]
- 8 (synthesis of sucrose); Solanum tuberosum [Römer 2004]
- 8.5 (assay at); Prunus persica [Wang 2009]
- 8.5 (sucrose synthesis); Prunus persica [Moriguchi 1988]
- 9 (isozyme SS); Cucumis sativus [Gross 1982]
- 9 (sucrose synthesis); Ipomoea nil, Cucumis sativus [Hisajima 1981, Gross 1982]
- 9.5 (sucrose synthesis); Glycine max [Morell 1985]

pH range:
- 5-10 (about half-maximal activity at pH 5.0 and 10.0, sucrose synthesis); Cucumis sativus [Gross 1982]
- 5-8 (about half-maximal activity at pH 5.0 and 8.0, sucrose cleavage); Cucumis sativus [Gross 1982]
- 5-8 (isoform SUS1 shows about 60% activity at pH 5.0, 100% activity at pH 5.5, about 90% activity at pH 6.5, about 40% activity at pH 7.5, and about 33% activity at pH 8.0. Isoform SUS2 shows about 50% activity at pH 5.0, 100% activity at pH 5.5, about 95% activity at pH 6.5, about 90% activity at pH 7.5, and about 70% activity at pH 8.0); Glycyrrhiza uralensis [Zhang 2019]
- 5-8.2 (about 90% of maximal activity at pH 5.0 and about half-maximal activity at pH 8.2, sucrose cleavage); Glycine max [Morell 1985]
- 5.5-7.5 (over 40% of maximal enzyme activity within this range); Denitrovibrio acetiphilus, Melioribacter roseus, Nitrosomonas europaea, Acidithiobacillus caldus [Diricks 2015]
- 5.5-9 (about 80% of maximal activity at pH 5.5 and about half-maximal activity at pH 9.0, sucrose cleavage); Oryza sativa [Nomura 1973]
- 5.6-10 (about half-maximal activity at pH 5.6 and about 90% of maximal activity at pH 10.0, sucrose synthesis); Oryza sativa [Nomura 1973]
- 6.2-6.6 (96% of maximal activity at pH 6.2 and 6.6); Vicia faba [Ross 1992]
- 7-7.5 (more than 70% of maximum activity); Micractinium conductrix [Chen 2023]
- 7-9 (sucrose cleavage, activities with CDP, GDP, TDP, and UDP only occur at pH 7.0-8.0 and are very low at pH 9.0, while the activity with ADP is highest at pH 8.0 and higher than 60% of maximal activity in the pH range of 7.0-9.0); Thermosynechococcus vestitus [Figueroa 2013]
- 7.5-10 (about half-maximal activity at pH 7.5 and about 90% of maximal activity at pH 10.0, sucrose synthesis); Glycine max [Morell 1985]
- 9.5 (about 10-15% of maximum activity); Arabidopsis thaliana [Baroja-Fernandez 2012]

Temperature optimum:
- 30 °C (assay at); Cicer arietinum, Cucumis melo, Cajanus cajan, Prunus persica, Betula pendula [Kumar 2009, Wen 2010, Kumutha 2008, Wang 2009, Galibina 2015]
- 37 °C; Triticum aestivum [Anand 1986, Verma 2018]
- 37 °C (assay at); Pisum sativum, Arabidopsis thaliana, Nitrosomonas europaea, Oryza sativa [Nikitin 2010, Nguyen 2016, Wu 2015, Huang 2016]
- 45 °C (pH 7.5, synthesis of sucrose, SuSyI); Beta vulgaris [Klotz 2003]
- 45-50 °C (pH 6.5, cleavage of sucrose, SuSyII); Beta vulgaris [Klotz 2003]
- 50 °C; Glycyrrhiza uralensis [Zhang 2019]
- 50 °C (pH 6.5, cleavage of sucrose, SuSyI. Synthesis of sucrose, SuSy II); Beta vulgaris [Klotz 2003]
- 50-60 °C (in 0.2 M Hepes-NaOH, varies with buffer); Oryza sativa [Elling 1995]
- 55; Daucus carota [Sebkova 1995]
- 55 °C; Ipomoea nil [Hisajima 1981]
- 56 °C; Solanum tuberosum [Römer 2004]
- 60 °C; Acidithiobacillus caldus, Micractinium conductrix [Diricks 2015, Chen 2023]
- 60 °C (sucrose cleavage with UDP); Thermosynechococcus vestitus [Figueroa 2013]
- 65 °C; Denitrovibrio acetiphilus [Diricks 2015]
- 70 °C (sucrose cleavage with ADP); Thermosynechococcus vestitus [Figueroa 2013]
- 75 °C; Nitrosomonas europaea [Diricks 2015]
- 80 °C; Melioribacter roseus [Diricks 2015]

Temperature range:
- 30-60 °C (isoform SUS1 shows about 40% activity at 30°C, about 68% activity at 40°C, about 80% activity at 45°C, 100% activity at 50°C, about 85% activity at 55°C, and about 35% activity at 60°C. Isoform SUS2 shows about 50% activity at 30°C, about 60% activity at 40°C, about 80% activity at 45°C, 100% activity at 50°C, about 47% activity at 55°C, and about 30% activity at 60°C); Glycyrrhiza uralensis [Zhang 2019]
- 30-75 °C (activity range, profile overview); Thermosynechococcus vestitus [Figueroa 2013]

pI:
- total protein extract shows two cross-reacting spots at 88000 Da with a pI of 5.5 to 6.0; Nicotiana tabacum [Persia 2008]
- 5.5; Solanum tuberosum [Römer 2004]
- 5.9 (calculated); Hordeum vulgare [Barrero-Sicilia 2011]
- 6.3 (calculated); Hordeum vulgare [Barrero-Sicilia 2011]
- 6.7 (calculated from sequence, enzyme form CaSUS1); Coffea arabica [Geromel 2006]
- 8.6 (calculated); Hordeum vulgare [Barrero-Sicilia 2011]

pH stability:
- 5 (below, complete inactivation); Zea mays [Su 1978]
- 5.5-8 (stable); Zea mays [Su 1978]
- 6.5 (t1/2: 1 min, 55°C, complete inactivation within 10 min); Zea mays [Tsai 1974]
- 6.5 (t1/2: 5 h, 37°C); Beta vulgaris [Avigad 1966]
- 7.5 (-20°C, 6 months, 10% loss of activity); Solanum tuberosum [Römer 2004]
- 8 (55°C: 20% loss of activity within 1 min, 80% loss of activity within 10 min); Zea mays [Tsai 1974]
- 8 (above, gradual loss of activity); Zea mays [Su 1978]
- 8 (most stable); Beta vulgaris [Avigad 1966]

Thermal stability:
- 30 °C (pH 7.6, 200 mM HEPES-NaOH buffer, 48 h, 20% loss of activity); Solanum tuberosum [Römer 2004]
- 37 °C (t1/2: 5 h, pH 6.5); Beta vulgaris [Avigad 1966]
- 37-50 °C (the enzyme is thermostable up to 50°C at pH 6.5); Triticum aestivum [Verma 2018]
- 42 °C (15 min, stable up to 42°C); Micractinium conductrix [Chen 2023]
- 45 °C (the soluble enzyme shows a half-life of 0.75 h at 45°C. The enzyme immobilized on agarose support coated with polyethyleneimine shows a half-life of 362 h at 45°C); Acidithiobacillus caldus [Trobo-Maseda 2020]
- 50 °C (the enzyme remains stable after 10 min incubation up to 50°C, but activity sharply decays beyond 55°C. Addition of 1 mM ADP, 10 mM UDP, or 200 mM Suc enhances the thermal stability by almost 5°C); Thermosynechococcus vestitus [Figueroa 2013]
- 50 °C (thermostability of wild type isoforms SUS1 and SUS2 is poor at 50°C. Activity loss occurs rapidly with increasing incubation time, and the half-lives are 50 and 25 min for SUS1 and SUS2, respectively. Mutant enzyme SUS1-DELTA9 shows a half-life increase of 2fold. The residual activity is 50% after 100 min, while the wild type activity remains less than 20% of the original activity. The half-life of the variant SUS2-DELTA9 also increases 2fold); Glycyrrhiza uralensis [Zhang 2019]
- 55 °C (pH 6.5: t1/2: 1 min, complete inactivation after 10 min, pH 8: 20% loss of activity after 1 min, 80% loss of activity within 10 min); Zea mays [Tsai 1974]
- 60 °C (and above, 5 min, rapid loss of activity); Zea mays [Su 1978]
- 60 °C (purified recombinant His-tagged enzyme, without substrates, 15 min, 38% activity remaining); Melioribacter roseus [Diricks 2015]
- 60 °C (purified recombinant His-tagged enzyme, without substrates, 15 min, 54% activity remaining); Nitrosomonas europaea [Diricks 2015]
- 60 °C (purified recombinant His-tagged enzyme, without substrates, 15 min, 96% activity remaining); Acidithiobacillus caldus [Diricks 2015]
- 60 °C (purified recombinant His-tagged enzyme, without substrates, 15 min, no activity remaining); Denitrovibrio acetiphilus [Diricks 2015]

Stability:
- 2-mercaptoethanol stabilizes; Beta vulgaris, Glycine max [Avigad 1966, Morell 1985]
- DTT, 0.1 mM, stabilizes; Vigna radiata var. radiata [Delmer 1972]
- EDTA, 0.1 mM, stabilizes; Beta vulgaris, Vigna radiata var. radiata [Avigad 1966, Delmer 1972]
- freeze-thawing inactivates; Beta vulgaris, Vigna radiata var. radiata [Avigad 1966, Delmer 1972]
- high salt concentrations inactivate; Beta vulgaris [Avigad 1966]
- no activity is lost during 3 freeze-thaw-cycles; Solanum tuberosum [Römer 2004]
- protamin sulfate stabilizes; Beta vulgaris [Avigad 1966]
- repeated freeze-thawing leads to slight decrease of activity, even in the presence of PMSF; Zea mays [Echt 1985]
- repeated freeze-thawing, stable to if foaming is avoided; Zea mays [Su 1978]
- the enzyme immobilized on agarose support coated with polyethyleneimine is 480fold more stable than the soluble enzyme; Acidithiobacillus caldus [Trobo-Maseda 2020]

Storage:
- -20°C, 20% loss of activity within 2 weeks, t1/2: 1 month; Oryza sativa [Elling 1993]
- -20°C, 50% glycerol, stable; Zea mays [Wöstemeyer 1981]
- -20°C, about 75% of activity retained after 4 months; Zea mays [Su 1978]
- -20°C, pH 7.5, stored for at least 6 months with 10% loss of activity; Solanum tuberosum [Römer 2004]
- -80°C, 20% glycerol, 0.1-1.0 mM DTT, stable; Zea mays [Echt 1985]
- 4°C, 0.1 mM EDTA and DTT, more than 50% of activity retained after 1 month; Vigna radiata var. radiata [Delmer 1972]
- 4°C, 20 mM potassium phosphate buffer, pH 7.0, 5 mM 2-mercaptoethanol, 4 weeks stable; Glycine max [Morell 1985]
- 4°C, isozyme SS1, 4 months, isozyme SS2, t1/2: 3 weeks; Cucumis sativus [Gross 1982]
- 4°C, prolonged storage leads to slight decrease of activity, even in the presence of PMSF; Zea mays [Echt 1985]
- 4°C, storage leads to gradual precipitation of denatured protein; Zea mays [Su 1978]
- marked inactivation upon freezing and thawing; Beta vulgaris [Avigad 1966]

Organic solvents:
- DMSO (10%, 80% residual activity, 30%, 36% activity); Micractinium conductrix [Chen 2023]

Crystal structure:
- as a complex with UDP-glucose and as a complex with UDP and fructose, at 2.8- and 2.85 A resolution, respectively; Arabidopsis thaliana [Zheng 2011]
- purified recombinant His-tagged enzyme, hanging drop vapour diffusion method, mixing of 0.001 ml of 15mg/ml protein solution with 0.001 ml of reservoir solution containing 5% Tacsimate, pH 5.0, 5% w/v PEG 3350, and 0.1 M sodium citrate, pH 5.6, 20°C, 7 days, X-ray diffraction structure determination and analysis at 3.05 A resolution, molecular replacement with Arabidopsis thaliana sucrose synthase structural model, PDB ID 3S29, as a template; Nitrosomonas europaea [Wu 2015]

Cloning:
- 2 genotypes ICPL 84023 and ICP 301 tolerant to waterlogging stress, and 2 genotypes ICP 7035 and Pusa 207 susceptible to waterlogging stress. Pattern of variation in reducing sugar content in the 4 genotypes is parallel to sucrose synthase activity. ICPL 84023 and ICP 301 also show fewer declines in total and non-reducing sugars and greater increase in reducing sugar and SuSy activity than ICP 7035 and Pusa 207; Cajanus cajan [Kumutha 2008]
- cloning of sucrose synthase gene fragments. Sorghum sucrose synthase gene fragment I shares homology with other cereal sucrose synthase at the exon positions 6, 7, 8, 9 and 10. Sorghum sucrose synthase fragment II shares homology from exon 2 to 6; Sorghum bicolor [Sivasudha 2007]
- constitutive expression in Saccharomyces cerevisiae strain 22574dsus1; Solanum tuberosum [Römer 2004]
- DNA and amino acid sequence determination and analysis, phylogenetic analysis; Zea mays, Citrus x paradisi, Solanum lycopersicum, Arabidopsis thaliana, Vicia faba, Glycine max, Gossypium hirsutum, Eucalyptus grandis, Citrus unshiu, Pisum sativum, Oryza sativa, Coffea arabica, Solanum tuberosum, Daucus carota [Abid 2009]
- enzyme form CaSUS1; Coffea arabica [Geromel 2006]
- enzyme form CaSUS2; Coffea arabica [Geromel 2006]
- expressed in Escherichia coli BL21(DE3) and Saccharomyces. cerevisiae 22574d cells; Solanum tuberosum [Schmoelzer 2016]
- expressed in Escherichia coli BL21(DE3) cells; Glycine max, Pisum sativum, Zea mays, Arabidopsis thaliana, Nitrosomonas europaea, Vigna radiata, Acidithiobacillus caldus, Glycyrrhiza uralensis [Pei 2020, Schmoelzer 2016, Schmoelzer 2017, Pei 2019, Zhang 2019, Diricks 2017]
- expressed in Escherichia coli BL21-Gold (DE3) cells; Glycine max, Acidithiobacillus caldus [Gutmann 2017]
- expressed in Escherichia coli DH5alpha cells; Anabaena sp. [Schmoelzer 2016]
- expressed in Escherichia coli Tuner(DE3) cells; Thermosynechococcus vestitus [Schmoelzer 2016]
- expressed in Nicotiana tabacum cultivar Havana 425; Solanum tuberosum [Daloso 2016]
- expressed in Oryza sativa cultivar Zhonghua11; Oryza sativa [Fan 2019]
- expression in Agrobacterium tumefaciens; Arabidopsis thaliana [Siddique 2009]
- expression in Escherichia coli; Arachnis hookeriana x Ascocenda Madame Kenny, Zea mays, Glycine max, Acidithiobacillus caldus, Micractinium conductrix [Li 2004, Hardin 2006, Kulmer 2017, Chen 2023]
- gene CmSS1, DNA and amino acid sequence determination and analysis, RT-PCR, RACE, and real time PCR analysis; Cucumis melo [Wen 2010]
- gene MtSucS1, expression analysis in wild-type and antisense plants; Medicago truncatula [Baier 2010]
- gene PsnSuSy2, DNA and amino acid sequence determination and analysis, phylogenetic analysis and tree, recombinant overexpression of poplar xylem sucrose synthase in Nicotiana tabacum via Agrobacterium tumefaciens-mediated transformation leads to a thickened cell wall and increased height of transgenic plants, phenotypic changes in PsnSusy2 transgenic lines. PsnSuSy2 expression levels and altered wood properties in stem segments from the different transgenic lines, real-time quantitative PCR analyses of tissues and transgenic lines, overview; Populus simonii x Populus nigra [Wei 2015]
- gene ss2, phylogenetic analysis, recombinant expression of His-tagged enzyme in Escherichia coli strain BL21(DE3) using plasmid pNESS2; Nitrosomonas europaea [Wu 2015]
- gene Sus, DNA and amino acid sequence determination and analysis, tissue-specific expression analysis; Gossypium hirsutum [Ruan 2008]
- gene SUS1, expression analysis in various rice tissues using real-time quantitative RT-PCR; Oryza sativa [Hirose 2008]
- gene sus1, expression of wild-type enzyme and mutant S11D in Escherichia coli strain BL21(DE3) reveals monosaccharides D-ribulose, D-tagatose, L-glucose, and L-rhamnose as additional acceptor substrates, expression of wild-type SuSy1 and SuSy1 S11A mutant in Saccharomyces cerevisiae strain BY4741 with phosphorylation of the wild-type enzyme at Ser11; Solanum tuberosum [Sauerzapfe 2008]
- gene sus1, quantitative expression analysism, genotyping and phenotype-genotype relationship at different environmental conditions; Arabidopsis thaliana [Santaniello 2014]
- gene SUS2, expression analysis in various rice tissues using real-time quantitative RT-PCR; Oryza sativa [Hirose 2008]
- gene sus2, quantitative expression analysism, genotyping and phenotype-genotype relationship at different environmental conditions; Arabidopsis thaliana [Santaniello 2014]
- gene SUS3, DNA and amino acid sequence determination and analysis, sequence comparisons and phylogenetic tree of plant SUS enzymes, real-time quantitative PCR enzyme expression analysis, antisense expression of SUS3 in Cucumber sativus plants transformed via Agrobacterium tumefaciens strain LBA4404; Cucumis sativus [Wang 2014]
- gene SUS3, expression analysis in various rice tissues using real-time quantitative RT-PCR; Oryza sativa [Hirose 2008]
- gene SUS4, expression analysis in various rice tissues using real-time quantitative RT-PCR; Oryza sativa [Hirose 2008]
- gene sus4, quantitative expression analysism, genotyping and phenotype-genotype relationship at different environmental conditions; Arabidopsis thaliana [Santaniello 2014]
- gene SUS4, recombinant ectopic expression of the enzyme in Zea mays seed endosperm. Transgenic developing seeds exhibit a significant increase in SuSy activity, the transgenic seeds accumulate 10-15% more starch at the mature stage and contain a higher amylose/amylopectin balance than wild-type maize seeds, while no significant changes are detected in the transgenic seeds in the content of soluble sugars, and in activities of starch metabolism-related enzymes when compared with wild-type seeds, overview; Solanum tuberosum [Li 2013]
- gene SUS5, expression analysis in various rice tissues using real-time quantitative RT-PCR; Oryza sativa [Hirose 2008]

References:
[Avigad 1966] Avigad, G.; Milner, Y. UDP-Glucose:fructose transglucosylase from suger beet roots (1966), Methods Enzymol., 8, 341-345.
[Moriguchi 1988] Moriguchi, T.; Yamaki, S. Purification and characterization of sucrose synthase from peach (Prunus persica) fruit (1988), Plant Cell Physiol., 29, 1361-1366.
[Anand 1986] Anand, S.; Singh, R. Sucrose synthase from immature wheat grains (1986), J. Plant Sci. Res., 2, 1-10.
[Larsen 1986] Larsen, A.E.; Salerno, G.L.; Pontis, G. Sucrose synthase from wheat leaves. Comparison with the wheat germ enzyme (1986), Physiol. Plant., 67, 37-42.
[Hisajima 1981] Hisajima, S.; Ito, T. Purification and properties of sucrose synthetase from morning glory callus cells (1981), Biol. Plant., 23, 356-364.
[Yang 1980] Yang, C.L.; Su, J.C. Quarternary structure of sucrose synthetase from banana fruits (1980), J. Chin. Biochem. Soc., 9, 100-101.
[Sung 1977] Sung, H.Y.; Su, J.C. Sucrose synthetase. II. Sucrose synthetase isozymes of pea seedlings - purification and general properties (1977), J. Chin. Biochem. Soc., 6, 22-37.
[Elling 1993] Elling, L.; Kula, M.R. Purification of sucrose synthase from rice and its protein-chemical characterization (1993), J. Biotechnol., 29, 277-286.
[Wöstemeyer 1981] Wöstemeyer, J.; Behrens, U.; Merckelbach, A.; Muller, M.; Starlinger, P. Translation of Zea mays endosperm sucrose-synthase mRNA in vitro (1981), Eur. J. Biochem., 114, 39-44.
[Nomura 1973] Nomura, T.; Akazawa, T. Enzymic mechanism of starch stynthesis in ripening rice grains. VII. Purification and enzymic properties of sucrose synthetase (1973), Arch. Biochem. Biophys., 156, 644-652.
[Delmer 1972] Delmer, D.P. The purification and properties of sucrose synthetase from etiolated Phaseolus aureus seedlings (1972), J. Biol. Chem., 247, 3822-3828.
[Murata 1971] Murata, T. Sucrose synthetase of sweet potato roots (1971), Agric. Biol. Chem., 35, 1441-1448.
[Su 1978] Su, J.C.; Preiss, J. Purification and properties of sucrose synthase from maize (1978), Plant Physiol., 61, 389-393.
[Morell 1985] Morell, M.; Copeland, L. Sucrose synthase of soybean nodules (1985), Plant Physiol., 78, 149-154.
[Echt 1985] Echt, C.S.; Chourey, P.S. A comparison of two sucrose synthetase isozymes from normal and shrunken-1 maize (1985), Plant Physiol., 79, 530-536.
[Graham 1978] Graham, L.L.; Johnson, M.A. Sucrose synthetase from triploid quaking aspen callus (1978), Phytochemistry, 17, 1231-1233.
[Gross 1982] Gross, K.C.; Pharr, D.M. Cucumber fruit sucrose synthetase isozymes (1982), Phytochemistry, 21, 1241-1244.
[Thummler 1987] Thummler, F.; Verma, D.P.S. Nodulin-100 of soybean is the subunit of sucrose synthase regulated by the availability of free heme in nodules (1987), J. Biol. Chem., 262, 14730-14736.
[Ross 1992] Ross, H.A.; Davies, H.V. Purification and characterization of sucrose synthase from the cotyledons of Vicia faba L. (1992), Plant Physiol., 100, 1008-1013.
[Tsai 1974] Tsai, C.Y. Sucrose-UDP glucosyltransferase of Zea mays endosperm (1974), Phytochemistry, 13, 885-891.
[Elling 1995] Elling, L.; Kula, M.R. Characterization of sucrose synthase from rice grains for the enzymic synthesis of UDP and TDP glucose (1995), Enzyme Microb. Technol., 17, 929-934.
[Porchia 1999] Porchia, A.C.; Curatti, L.; Salerno, G.L. Sucrose metabolism in cyanobacteria: sucrose synthase from Anabaena sp. strain PCC 7119 is remarkably different from the plant enzymes with respect to substrate affinity and amino-terminal sequence (1999), Planta, 210, 34-40.
[Tanase 2000] Tanase, K.; Yamaki, S. Purification and characterization of two sucrose synthase isoforms from Japanese pear fruit (2000), Plant Cell Physiol., 41, 408-414.
[Nakai 1997] Nakai, T.; Tonouchi, N.; Tsuchida, T.; Mori, H.; Sakai, F.; Hayashi, T. Expression and characterization of sucrose synthase from mung bean seedlings in Escherichia coli (1997), Biosci. Biotechnol. Biochem., 61, 1500-1503.
[Sebkova 1995] Sebkova, V.; Unger, C.; Hardegger, M.; Sturm, A. Biochemical, physiological, and molecular characterization of sucrose synthase from Daucus carota (1995), Plant Physiol., 108, 75-83.
[Huang 1998] Huang, D.Y.; Wang, A.Y. Purification and characterization of sucrose synthase isozymes from etiolated rice seedlings (1998), Biochem. Mol. Biol. Int., 46, 107-113.
[Yen 1994] Yen, S.F.; Su, J.C.; Sung, H.Y. Purification and characterization of rice sucrose synthase isozymes (1994), Biochem. Mol. Biol. Int., 34, 613-620.
[Römer 2004] Römer, U.; Schrader, H.; Gunther, N.; Nettelstroth, N.; Frommer, W.B.; Elling, L. Expression, purification and characterization of recombinant sucrose synthase 1 from Solanum tuberosum L. for carbohydrate engineering (2004), J. Biotechnol., 107, 135-149.
[Li 2004] Li, C.R.; Zhang, X.B.; Huang, C.H.; Hew, C.S. Cloning, characterization and tissue specific expression of a sucrose synthase gene from tropical epiphytic CAM orchid Mokara Yellow (2004), J. Plant Physiol., 161, 87-94.
[Schafer 2005] Schafer, W.E.; Rohwer, J.M.; Botha, F.C. Partial purification and characterisation of sucrose synthase in sugarcane (2005), J. Plant Physiol., 162, 11-20.
[Klotz 2003] Klotz, K.L.; Finger, F.L.; Shelver, W.L. Characterization of two sucrose synthase isoforms in sugar beet root (2003), Plant Physiol. Biochem., 41, 107-115.
[Geromel 2006] Geromel, C.; Ferreira, L.P.; Guerreiro, S.M.; Cavalari, A.A.; Pot, D.; Pereira, L.F.; Leroy, T.; Vieira, L.G.; Mazzafera, P.; Marraccini, P. Biochemical and genomic analysis of sucrose metabolism during coffee (Coffea arabica) fruit development (2006), J. Exp. Bot., 57, 3243-3258.
[Hardin 2006] Hardin, S.C.; Duncan, K.A.; Huber, S.C. Determination of structural requirements and probable regulatory effectors for membrane association of maize sucrose synthase 1 (2006), Plant Physiol., 141, 1106-1119.
[Sivasudha 2007] Sivasudha, T.; Kumar, P.A. Sequence analysis of cereal sucrose synthase genes and isolation of sorghum sucrose synthase gene fragment (2007), Afr. J. Biotechnol., 6, 2386-2392.
[Persia 2008] Persia, D.; Cai, G.; Del Casino, C.; Faleri, C.; Willemse, M.T.; Cresti, M. Sucrose synthase is associated with the cell wall of tobacco pollen tubes (2008), Plant Physiol., 147, 1603-1618.
[Siddique 2009] Siddique, S.; Endres, S.; Atkins, J.M.; Szakasits, D.; Wieczorek, K.; Hofmann, J.; Blaukopf, C.; Urwin, P.E.; Tenhaken, R.; Grundler, F.M.; Kreil, D.P.; Bohlmann, H. Myo-inositol oxygenase genes are involved in the development of syncytia induced by Heterodera schachtii in Arabidopsis roots (2009), New Phytol., 184, 457-472.
[Kumar 2009] Kumar, A.; Turner, N. Growth and sucrose synthase activity of developing chickpea (Cicer arietinum L.) seeds under field conditions (2009), Aust. J. Crop Sci., 3, 20-27.
[Sauerzapfe 2008] Sauerzapfe, B.; Engels, L.; Elling, L. Broadening the biocatalytic properties of recombinant sucrose synthase 1 from potato (Solanum tuberosum L.) by expression in Escherichia coli and Saccharomyces cerevisiae (2008), Enzyme Microb. Technol., 43, 289-296.
[Ruan 2008] Ruan, Y.; Llewellyn, D.; Liu, Q.; Xu, S.; Wu, L.; Wang, L.; Furbank, R. Expression of sucrose synthase in the developing endosperm is essential for early seed development in cotton (2008), Funct. Plant Biol., 35, 382-393.
[Abid 2009] Abid, G.; Silue, S.; Muhovski, Y.; Jacquemin, J.M.; Toussaint, A.; Baudoin, J.P. Role of myo-inositol phosphate synthase and sucrose synthase genes in plant seed development (2009), Gene, 439, 1-10.
[Wen 2010] Wen, X.; Zhang, W.; Feng, Y.; Yu, X. Cloning and characterization of a sucrose synthase-encoding gene from muskmelon (2010), Mol. Biol. Rep., 37, 695-702.
[Baier 2010] Baier, M.C.; Keck, M.; Goedde, V.; Niehaus, K.; Kuester, H.; Hohnjec, N. Knockdown of the symbiotic sucrose synthase MtSucS1 affects arbuscule maturation and maintenance in mycorrhizal roots of Medicago truncatula (2010), Plant Physiol., 152, 1000-1014.
[Hirose 2008] Hirose, T.; Scofield, G.; Terao, T. An expression analysis profile for the entire sucrose synthase gene family in rice (2008), Plant Sci., 174, 534-543.
[Kumutha 2008] Kumutha, D.; Sairam, R.; Ezhilmathi, K.; Chinnusamy, V.; Meena, R. Effect of waterlogging on carbohydrate metabolism in pigeon pea (Cajanus cajan L.): Upregulation of sucrose synthase and alcohol dehydrogenase (2008), Plant Sci., 175, 706-716.
[Wang 2009] Wang, X.; Huang, W.; Zhan, J. Effects of low light on phloem ultrastructure and subcellular localization of sucrose synthase in Prunus persica L. var. nectarina Ait. fruit (2009), Russ. J. Plant Physiol., 56, 462-469.
[Nikitin 2010] Nikitin, A.; Bruskova, R.; Andreeva, T.; Izmailov, S. Effect of ammonia on sucrose synthase in pea roots (2010), Russ. J. Plant Physiol., 57, 69-73.
[Zheng 2011] Zheng, Y.; Anderson, S.; Zhang, Y.; Garavito, R.M. The structure of sucrose synthase-1 from Arabidopsis thaliana and its functional implications (2011), J. Biol. Chem., 286, 36108-36118.
[Brill 2011] Brill, E.; van Thournout, M.; White, R.G.; Llewellyn, D.; Campbell, P.M.; Engelen, S.; Ruan, Y.L.; Arioli, T.; Furbank, R.T. A novel isoform of sucrose synthase is targeted to the cell wall during secondary cell wall synthesis in cotton fiber (2011), Plant Physiol., 157, 40-54.
[Barrero-Sicilia 2011] Barrero-Sicilia, C.; Hernando-Amado, S.; Gonzalez-Melendi, P.; Carbonero, P. Structure, expression profile and subcellular localisation of four different sucrose synthase genes from barley (2011), Planta, 234, 391-403.
[Baroja-Fernandez 2012] Baroja-Fernandez, E.; Munoz, F.J.; Li, J.; Bahaji, A.; Almagro, G.; Montero, M.; Etxeberria, E.; Hidalgo, M.; Sesma, M.T.; Pozueta-Romero, J. Sucrose synthase activity in the sus1/sus2/sus3/sus4 Arabidopsis mutant is sufficient to support normal cellulose and starch production (2012), Proc. Natl. Acad. Sci. USA, 109, 321-326.
[Diricks 2015] Diricks, M.; De Bruyn, F.; Van Daele, P.; Walmagh, M.; Desmet, T. Identification of sucrose synthase in nonphotosynthetic bacteria and characterization of the recombinant enzymes (2015), Appl. Microbiol. Biotechnol., 99, 8465-8474.
[Figueroa 2013] Figueroa, C.; Asencion Diez, M.; Kuhn, M.; McEwen, S.; Salerno, G.; Iglesias, A.; Ballicora, M. The unique nucleotide specificity of the sucrose synthase from Thermosynechococcus elongatus (2013), FEBS Lett., 587, 165-169.
[Nguyen 2016] Nguyen, Q.; Luan, S.; Wi, S.; Bae, H.; Lee, D.; Bae, H. Pronounced phenotypic changes in transgenic tobacco plants overexpressing sucrose synthase may reveal a novel sugar signaling pathway (2016), Front. Plant Sci., 6, 1216.
[Wu 2015] Wu, R.; Asencion Diez, M.D.; Figueroa, C.M.; Machtey, M.; Iglesias, A.A.; Ballicora, M.A.; Liu, D. The crystal structure of Nitrosomonas europaea sucrose synthase reveals critical conformational changes and insights into sucrose metabolism in prokaryotes (2015), J. Bacteriol., 197, 2734-2746.
[Santaniello 2014] Santaniello, A.; Loreti, E.; Gonzali, S.; Novi, G.; Perata, P. A reassessment of the role of sucrose synthase in the hypoxic sucrose-ethanol transition in Arabidopsis (2014), Plant Cell Environ., 37, 2294-2302.
[Wang 2014] Wang, H.; Sui, X.; Guo, J.; Wang, Z.; Cheng, J.; Ma, S.; Li, X.; Zhang, Z. Antisense suppression of cucumber (Cucumis sativus L.) sucrose synthase 3 (CsSUS3) reduces hypoxic stress tolerance (2014), Plant Cell Environ., 37, 795-810.
[Li 2013] Li, J.; Baroja-Fernandez, E.; Bahaji, A.; Munoz, F.J.; Ovecka, M.; Montero, M.; Sesma, M.T.; Alonso-Casajus, N.; Almagro, G.; Sanchez-Lopez, A.M.; Hidalgo, M.; Zamarbide, M.; Pozueta-Romero, J. Enhancing sucrose synthase activity results in increased levels of starch and ADP-glucose in maize (Zea mays L.) seed endosperms (2013), Plant Cell Physiol., 54, 282-294.
[Huang 2016] Huang, Y.C.; Hsiang, E.C.; Yang, C.C.; Wang, A.Y. New insight into the catalytic properties of rice sucrose synthase (2016), Plant Mol. Biol., 90, 127-135.
[Wei 2015] Wei, Z.; Qu, Z.; Zhang, L.; Zhao, S.; Bi, Z.; Ji, X.; Wang, X.; Wei, H. Overexpression of poplar xylem sucrose synthase in tobacco leads to a thickened cell wall and increased height (2015), PLoS ONE, 10, e0120669.
[Galibina 2015] Galibina, N.; Novitskaya, L.; Krasavina, M.; Moshchenskaya, Y. Activity of sucrose synthase in trunk tissues of Karelian birch during cambial growth (2015), Russ. J. Plant Physiol., 62, 381-389.
[Pei 2020] Pei, J.; Sun, Q.; Gu, N.; Zhao, L.; Fang, X.; Tang, F.; Cao, F. Production of isoorientin and isovitexin from luteolin and apigenin using coupled catalysis of glycosyltransferase and sucrose synthase (2020), Appl. Biochem. Biotechnol., 190, 601-615 .
[Schmoelzer 2016] Schmoelzer, K.; Gutmann, A.; Diricks, M.; Desmet, T.; Nidetzky, B. Sucrose synthase A unique glycosyltransferase for biocatalytic glycosylation process development (2016), Biotechnol. Adv., 34, 88-111 .
[Schmoelzer 2017] Schmoelzer, K.; Lemmerer, M.; Gutmann, A.; Nidetzky, B. Integrated process design for biocatalytic synthesis by a Leloir glycosyltransferase UDP-glucose production with sucrose synthase (2017), Biotechnol. Bioeng., 114, 924-928 .
[Gutmann 2017] Gutmann, A.; Lepak, A.; Diricks, M.; Desmet, T.; Nidetzky, B. Glycosyltransferase cascades for natural product glycosylation Use of plant instead of bacterial sucrose synthases improves the UDP-glucose recycling from sucrose and UDP (2017), Biotechnol. J., 12, 1600557 .
[Pei 2019] Pei, J.; Chen, A.; Zhao, L.; Cao, F.; Li, X.; Xiao, W. Synergistic catalysis of glycosyltransferase and sucrose synthase to produce isoquercitrin through glycosylation of quercetin (2019), Chem. Nat. Compd., 55, 453-457 .
[Trobo-Maseda 2020] Trobo-Maseda, L.; H Orrego, A.; Guisan, J.M.; Rocha-Martin, J. Coimmobilization and colocalization of a glycosyltransferase and a sucrose synthase greatly improves the recycling of UDP-glucose Glycosylation of resveratrol 3-O-beta-D-glucoside (2020), Int. J. Biol. Macromol., 157, 510-521 .
[Fan 2019] Fan, C.; Wang, G.; Wang, Y.; Zhang, R.; Wang, Y.; Feng, S.; Luo, K.; Peng, L. Sucrose synthase enhances hull size and grain weight by regulating cell division and starch accumulation in transgenic rice (2019), Int. J. Mol. Sci., 20, 4971 .
[Zhang 2019] Zhang, L.; Gao, Y.; Liu, X.; Guo, F.; Ma, C.; Liang, J.; Feng, X.; Li, C. Mining of sucrose synthases from Glycyrrhiza uralensis and their application in the construction of an efficient UDP-recycling system (2019), J. Agric. Food Chem., 67, 11694-11702 .
[Verma 2018] Verma, E.; Sharma, B.; Singal, H.; Munjal, R. Purification of sucrose synthase from thermotolerant wheat grains and its characterization (2018), J. Environ. Biol., 39, 459-466 .
[Daloso 2016] Daloso, D.; Williams, T.; Antunes, W.; Pinheiro, D.; Mueller, C.; Loureiro, M.; Fernie, A. Guard cell-specific upregulation of sucrose synthase 3 reveals that the role of sucrose in stomatal function is primarily energetic (2016), New Phytol., 209, 1470-1483 .
[Diricks 2017] Diricks, M.; Gutmann, A.; Debacker, S.; Dewitte, G.; Nidetzky, B.; Desmet, T. Sequence determinants of nucleotide binding in sucrose synthase improving the affinity of a bacterial sucrose synthase for UDP by introducing plant residues (2017), Protein Eng. Des. Sel., 30, 141-148 .
[Kulmer 2017] Kulmer, S.; Gutmann, A.; Lemmerer, M.; Nidetzky, B. Biocatalytic cascade of polyphosphate kinase and sucrose synthase for synthesis of nucleotide-activated derivatives of glucose (2017), Adv. Synth. Catal., 359, 292-301 .
[Chen 2023] Chen, K.; Lin, L.; Ma, R.; Ding, J.; Pan, H.; Tao, Y.; Li, Y.; Jia, H. Identification of sucrose synthase from Micractinium conductrix to favor biocatalytic glycosylation (2023), Front. Microbiol., 14, 1220208.